One subsystem of Published model iMP429_fixed, a genome-scale metabolic model of an organism that the file does not name: 59 reactions and 25 genes.
The model file names no subsystems; reactions are grouped by the subsystem or pathway that their identifiers have in BiGG, VMH, KEGG or MetaCyc, so a group may be only a fragment of its pathway.

1. adenylate kinase, EC 2.7.4.3
   AMP + ATP(4-) <-> 2 ADP  (cytosol)
   Genes: stu1913

2. ADPribose diphosphatase, EC 3.6.1.13
   ADPribose + H2O -> AMP + 2 H+ + alpha-D-Ribose 5-phosphate  (cytosol)
   Genes: stu0564

3. Cytosine deaminase, EC 3.5.4.1
   Cytosine + H2O + H+ -> Ammonium + Uracil  (cytosol)
   Genes: stu1844

4. purine nucleoside phosphatase deoxyuridine, EC 2.4.2.1, 2.4.2.2, 2.4.2.3
   Deoxyuridine + phosphate <-> 2-Deoxy-D-ribose 1-phosphate + Uracil  (cytosol)
   Genes: stu0941 or stu1113 or stu1117

5. purine nucleoside phosphorylase Deoxyadenosine, EC 2.4.2.1
   Deoxyadenosine + phosphate <-> 2-Deoxy-D-ribose 1-phosphate + Adenine  (cytosol)
   Genes: stu0941 or stu1113 or stu1117

6. purine nucleoside phosphorylase Deoxyguanosine, EC 2.4.2.1, 2.4.2.4
   Deoxyguanosine + phosphate <-> 2-Deoxy-D-ribose 1-phosphate + Guanine  (cytosol)
   Genes: stu0941 or stu1113 or stu1117

7. purine nucleoside phosphorylase Deoxyinosine, EC 2.4.2.1, 2.4.2.4
   Deoxyinosine + phosphate <-> 2-Deoxy-D-ribose 1-phosphate + Hypoxanthine  (cytosol)
   Genes: stu0941 or stu1113 or stu1117

8. hypoxanthine phosphoribosyltransferase Hypoxanthine, EC 2.4.2.8
   Hypoxanthine + 5-Phospho-alpha-D-ribose 1-diphosphate -> IMP + Diphosphate  (cytosol)
   Genes: stu0011

9. 5 nucleotidase IMP, EC 3.1.3.5, 3.1.3.99
   H2O + IMP -> Inosine + phosphate  (cytosol)
   Genes: stu0979

10. purine nucleoside phosphorylase Inosine, EC 2.4.2.1, 2.4.2.15
   Inosine + phosphate <-> Hypoxanthine + alpha-D-Ribose 1-phosphate  (cytosol)
   Genes: stu0941 or stu1113 or stu1117

11. purine nucleoside phosphorylase Adenosine, EC 2.4.2.1
   Adenosine + phosphate <-> Adenine + alpha-D-Ribose 1-phosphate  (cytosol)
   Genes: stu0941 or stu1113 or stu1117

12. adenine phosphoribosyltransferase, EC 2.4.2.7, 2.4.2.8
   Adenine + 5-Phospho-alpha-D-ribose 1-diphosphate -> AMP + Diphosphate  (cytosol)
   Genes: stu1223

13. purine nucleoside phosphorylase Guanosine, EC 2.4.2.1, 2.4.2.15
   Guanosine + phosphate <-> Guanine + alpha-D-Ribose 1-phosphate  (cytosol)
   Genes: stu0941 or stu1113 or stu1117

14. guanine phosphoribosyltransferase, EC 2.4.2.22, 2.4.2.7, 2.4.2.8
   Guanine + 5-Phospho-alpha-D-ribose 1-diphosphate -> GMP + Diphosphate  (cytosol)
   Genes: stu0011

15. guanylate kinase GMPATP, EC 2.7.4.8
   ATP(4-) + GMP <-> ADP + GDP  (cytosol)
   Genes: stu1431

16. 5 nucleotidase GMP, EC 3.1.3.5
   GMP + H2O -> Guanosine + phosphate  (cytosol)
   Genes: stu0979

17. purine nucleoside phosphorylase Xanthosine, EC 2.4.2.-, 2.4.2.1
   phosphate + Xanthosine <-> alpha-D-Ribose 1-phosphate + Xanthine  (cytosol)
   Genes: stu0941 or stu1113 or stu1117

18. xanthine phosphoribosyltransferase, EC 2.4.2.22, 2.4.2.8
   5-Phospho-alpha-D-ribose 1-diphosphate + Xanthine -> Diphosphate + Xanthosine 5'-phosphate  (cytosol)

19. 5 nucleotidase XMP, EC 3.1.3.5
   H2O + Xanthosine 5'-phosphate -> phosphate + Xanthosine  (cytosol)
   Genes: stu0979

20. uracil phosphoribosyltransferase, EC 2.4.2.9
   5-Phospho-alpha-D-ribose 1-diphosphate + Uracil -> Diphosphate + UMP  (cytosol)
   Genes: stu0355 or stu0523

21. 5 nucleotidase UMP, EC 3.1.3.5
   H2O + UMP -> phosphate + Uridine  (cytosol)
   Genes: stu0979

22. uridine kinase ATPUridine, EC 2.7.1.213, 2.7.1.48
   ATP(4-) + Uridine -> ADP + H+ + UMP  (cytosol)
   Genes: stu1260

23. uridine kinase GTPUridine, EC 2.7.1.48
   GTP + Uridine -> GDP + H+ + UMP  (cytosol)
   Genes: stu1260

24. cytidylate kinase CMP, EC 2.7.4.14, 2.7.4.25
   ATP(4-) + CMP <-> ADP + CDP  (cytosol)
   Genes: stu1135

25. nucleoside diphosphate kinase ATPCDP, EC 2.7.4.6
   ATP(4-) + CDP <-> ADP + CTP  (cytosol)
   Genes: stu0906

26. ribonucleoside triphosphate reductase CTP, EC 1.17.4.2
   CTP + Reduced thioredoxin -> dCTP + H2O + Oxidized thioredoxin  (cytosol)
   Genes: stu0144 or stu1963

27. nucleoside diphosphate kinase ATPdCDP, EC 2.7.4.6
   ATP(4-) + dCDP <-> ADP + dCTP  (cytosol)
   Genes: stu0906

28. ribonucleoside diphosphate reductase CDP, EC 1.17.4.1
   CDP + Reduced thioredoxin -> dCDP + H2O + Oxidized thioredoxin  (cytosol)
   Genes: stu1270 and stu1271

29. cytidylate kinase dCMP, EC 2.7.4.13, 2.7.4.14, 2.7.4.25
   ATP(4-) + dCMP <-> ADP + dCDP  (cytosol)
   Genes: stu1135

30. nucleoside diphosphate kinase ATPGDP, EC 2.7.4.6
   ATP(4-) + GDP <-> ADP + GTP  (cytosol)
   Genes: stu0906

31. nucleoside diphosphate kinase ATPUDP, EC 2.7.4.6
   ATP(4-) + UDP <-> ADP + UTP  (cytosol)
   Genes: stu0906

32. ribonucleoside triphosphate reductase UTP, EC 1.17.4.2
   Reduced thioredoxin + UTP -> dUTP + H2O + Oxidized thioredoxin  (cytosol)
   Genes: stu0144 or stu1963

33. dUTP diphosphatase, EC 3.6.1.-, 3.6.1.23, 3.6.1.9
   dUTP + H2O -> dUMP + H+ + Diphosphate  (cytosol)
   Genes: stu1824

34. 5 nucleotidase dUMP, EC 3.1.3.5, 3.1.3.89
   dUMP + H2O -> Deoxyuridine + phosphate  (cytosol)
   Genes: stu0979

35. deoxyuridine kinase ATPDeoxyuridine, EC 2.7.1.145, 2.7.1.21
   ATP(4-) + Deoxyuridine -> ADP + dUMP + H+  (cytosol)
   Genes: stu0751

36. thymidylate synthase, EC 2.1.1.45
   dUMP + 5,10-Methylenetetrahydrofolate -> 7,8-Dihydrofolate + dTMP  (cytosol)
   Genes: stu0578

37. dTMP kinase, EC 2.7.4.12, 2.7.4.13, 2.7.4.9
   ATP(4-) + dTMP <-> ADP + dTDP  (cytosol)
   Genes: stu0489

38. nucleoside diphosphate kinase ATPdTDP, EC 2.7.4.6
   ATP(4-) + dTDP <-> ADP + dTTP  (cytosol)
   Genes: stu0906

39. 5 nucleotidase dTMP, EC 3.1.3.35, 3.1.3.5, 3.1.3.89
   dTMP + H2O -> phosphate + Thymidine  (cytosol)
   Genes: stu0979

40. thymidine kinase ATPthymidine, EC 2.7.1.145, 2.7.1.21
   ATP(4-) + Thymidine -> ADP + dTMP + H+  (cytosol)
   Genes: stu0751

41. nucleoside diphosphate kinase ATPdUDP, EC 2.7.4.6
   ATP(4-) + dUDP <-> ADP + dUTP  (cytosol)
   Genes: stu0906

42. 5 nucleotidase dCMP, EC 3.1.3.5, 3.1.3.89
   dCMP + H2O -> Deoxycytidine + phosphate  (cytosol)
   Genes: stu0979

43. deoxycytidine deaminase, EC 3.5.4.5
   Deoxycytidine + H2O + H+ -> Deoxyuridine + Ammonium  (cytosol)
   Genes: stu0807

44. 5 nucleotidase CMP, EC 3.1.3.5, 3.1.3.91
   CMP + H2O -> Cytidine + phosphate  (cytosol)
   Genes: stu0979

45. cytidine deaminase, EC 3.5.4.5
   Cytidine + H2O + H+ -> Ammonium + Uridine  (cytosol)
   Genes: stu0807

46. cytidine kinase ATP, EC 2.7.1.213, 2.7.1.48
   ATP(4-) + Cytidine -> ADP + CMP + H+  (cytosol)
   Genes: stu1260

47. cytidine kinase GTP, EC 2.7.1.213, 2.7.1.48
   Cytidine + GTP -> CMP + GDP + H+  (cytosol)
   Genes: stu1260

48. 5 nucleotidase dAMP, EC 3.1.3.5, 3.1.3.89
   dAMP + H2O -> Deoxyadenosine + phosphate  (cytosol)
   Genes: stu0979

49. Deoxyadenosine deaminase, EC 3.5.4.4
   Deoxyadenosine + H2O + H+ -> Deoxyinosine + Ammonium  (cytosol)
   Genes: stu0750

50. 5 nucleotidase AMP, EC 3.1.3.5
   AMP + H2O -> Adenosine + phosphate  (cytosol)
   Genes: stu0979

51. Adenosine deaminase, EC 3.5.4.4
   Adenosine + H2O + H+ -> Inosine + Ammonium  (cytosol)
   Genes: stu0750

52. 5 nucleotidase dGMP, EC 3.1.3.5, 3.1.3.89
   dGMP + H2O -> Deoxyguanosine + phosphate  (cytosol)
   Genes: stu0979

53. ribonucleoside diphosphate reductase ADP, EC 1.17.4.1
   ADP + Reduced thioredoxin -> dADP + H2O + Oxidized thioredoxin  (cytosol)
   Genes: stu1270 and stu1271

54. nucleoside diphosphate kinase ATPdADP, EC 2.7.4.6
   ATP(4-) + dADP <-> ADP + dATP  (cytosol)
   Genes: stu0906

55. ribonucleoside diphosphate reductase GDP, EC 1.17.4.1
   GDP + Reduced thioredoxin -> dGDP + H2O + Oxidized thioredoxin  (cytosol)
   Genes: stu1270 and stu1271

56. nucleoside diphosphate kinase ATPdGDP, EC 2.7.4.6
   ATP(4-) + dGDP <-> ADP + dGTP  (cytosol)
   Genes: stu0906

57. ribonucleoside diphosphate reductase UDP, EC 1.17.4.1
   Reduced thioredoxin + UDP -> dUDP + H2O + Oxidized thioredoxin  (cytosol)
   Genes: stu1270 and stu1271

58. ribonucleoside triphosphate reductase ATP, EC 1.17.4.2
   ATP(4-) + Reduced thioredoxin -> dATP + H2O + Oxidized thioredoxin  (cytosol)
   Genes: stu0144 or stu1963

59. ribonucleoside triphosphate reductase GTP, EC 1.17.4.2
   GTP + Reduced thioredoxin -> dGTP + H2O + Oxidized thioredoxin  (cytosol)
   Genes: stu0144 or stu1963

Genes: stu0750, stu1913, stu0564, stu1223, stu1844, stu0807, stu1260, stu1135, stu0489, stu0751, stu0941, stu1113, stu1117, stu1824, stu1431, stu0011, stu0906, stu0979, stu1270, stu1271, stu0144, stu1963, stu0578, stu0355, stu0523

Subsystem: Nucleotide Salvage Pathway